Pathway figure: KAP1 phosphorylation promotes the survival of neural stem cells after ischemia/reperfusion by maintaining the stability of PCNA
Paper: KAP1 phosphorylation promotes the survival of neural stem cells after ischemia/reperfusion by maintaining the stability of PCNA. Wan Wang, et al. Stem Cell Res Ther. 2022;13:290. PMC9264526, F7
Candidate Mus musculus genes, from OCR of the figure and alias matching: ap, Cul4a, Pcna

Caption: Schematic diagram of KAP1 phosphorylation during cerebral I/R involved in endogenous NSCs proliferation and apoptosis is summarized. Simulated p-KAP1 promoted the proliferation of endogenous neural stem cells (NSCs) and the expression of PCNA in cerebral I/R. Simulated p-KAP1 bound to PCNA, inhibiting CUL4A-mediated ubiquitination degradation to PCNA. This finding suggests that targeting the KAP-1/PCNA signaling pathway could enhance the neurogenesis of endogenous NSCs in the management of brain diseases
